OPTN: innate immunity interactions
Curated in InnateDB. Organism: Homo sapiens.

- Complex of 12 interactors (physical association). anti tag coimmunoprecipitation, epithelial cell, embryonic kidney cell line, PMID 21903422
- Complex of 22 interactors (physical association). anti tag coimmunoprecipitation, epithelial cell, embryonic kidney cell line, PMID 21903422
- Complex of 3 interactors (physical association). anti tag coimmunoprecipitation, epithelial cell, embryonic kidney cell line, PMID 20174559
- OPTN interacts with Tnfrsf1a (physical association). anti tag coimmunoprecipitation, embryonic fibroblast cell line, PMID 17702576
- OPTN physically interacts with RIPK1 (physical interaction). pull down, epithelial cell, cervical cancer cell line, PMID 17702576; coimmunoprecipitation, epithelial cell, cervical cancer cell line, PMID 17702576
- OPTN physically interacts with UBC (physical interaction). protein array, PMID 19285159; pull down, PMID 19285159; pull down, PMID 17702576
- TBK1 interacts with OPTN (physical association). anti tag coimmunoprecipitation, PMID 18307994; pull down, PMID 18307994; pull down, epithelial cell, embryonic kidney cell line, PMID 20174559; affinity chromatography technology, PMID 21903422; affinity chromatography technology, PMID 20174559; affinity chromatography technology, PMID 18307994
- TBK1 physically interacts with OPTN (physical interaction). coimmunoprecipitation, kidney cell line, PMID 18307994; pull down, PMID 21903422; two hybrid, PMID 18307994
- TRADD physically interacts with OPTN (physical interaction). coimmunoprecipitation, epithelial cell, cervical cancer cell line, PMID 17702576
- TRAF3 interacts with OPTN (physical association). pull down, epithelial cell, embryonic kidney cell line, PMID 20174559; affinity chromatography technology, PMID 20174559